MNXR113087: [protein]-3-O-(N-acetyl-D-glucosaminyl)-L-threonine N-acetylglucosaminyl hydrolase

Reaction: N-acetyl-D-glucosamine (MNXM1105935) + [Protein]-L-threonine (MNXM729163) = [Protein]-3-O-(N-acetyl-D-glucosaminyl)-L-threonine (MNXM727792) + H2O (WATER)
Mass and charge balanced.
Compounds:
- N-acetyl-D-glucosamine (MNXM1105935; chebi:506227), C8H15NO6, charge 0, SMILES CC(=O)N[C@H]1C(O)O[C@H](CO)[C@@H](O)[C@@H]1O
- [Protein]-L-threonine (MNXM729163; keggC:C19803), C5H8N2O3*2, charge 0, SMILES [*]NC(=O)[C@@H](NC([*])=O)[C@@H](C)O
- [Protein]-3-O-(N-acetyl-D-glucosaminyl)-L-threonine (MNXM727792; keggC:C19804), C13H21N3O8*2, charge 0, SMILES [*]NC(=O)[C@@H](NC([*])=O)[C@@H](C)O[C@@H]1O[C@H](CO)[C@@H](O)[C@H](O)[C@H]1NC(C)=O
- H2O (WATER; mnx:WATER), H2O, charge 0, SMILES [H]O[H]
EC numbers: 3.2.1.169 (protein O-GlcNAcase)

The same reaction in each source database:
- KEGG R09673 ([protein]-3-O-(N-acetyl-D-glucosaminyl)-L-threonine N-acetylglucosaminyl hydrolase): [Protein]-3-O-(N-acetyl-D-glucosaminyl)-L-threonine + H2O <=> [Protein]-L-threonine + N-Acetyl-D-glucosamine
